Reaction: (2E)-geranial (MNXM1368412) + NADPH (MNXM738702) = (1S,5R)-carveol (MNXM1371224) + NADP(+) (MNXM5)
Not balanced or not checked.

The same reaction in each source database:
- ModelSEED: NADP + H+ + (-)-trans-Carveol = NADPH + Geranial

Names: alcohol dehydrogenase [NAD(P)+]; ALCOHOL-DEHYDROGENASE-NADP+-RXN.c.metaexp.CPD-10051_GERANIAL_NADP_NADPH; alcohol dehydrogenase [NAD(P)]; alcohol:NAD(P)+ oxidoreductase; aldehyde reductase (NADPH/NADH); retinal reductase; alcohol dehydrogenase [NAD(P)(+)]
EC numbers: 1.1.1.71 (alcohol dehydrogenase [NAD(P)(+)])
Source identifiers: ModelSEED rxn35850
MetaNetX MNXR181186
